# Phosphoric acid (NF)
KEGG drug D05467

[Properties]
* Formula: H3PO4
* Exact mass: 97.9769
* Mol weight: 98.00

[Efficacy]
* Pharmaceutic aid (solvent)

[Comment]
* Same as: C00009

[Cross-references]
* CAS: 7664-38-2
* PubChem: 47207136
* LigandBox: D05467
* NIKKAJI: J3.746J
